UMP biosynthesis via salvage pathway in Salmonella paratyphi A (strain AKU_12601)

Class: Pyrimidine metabolism

Sub-pathway: UMP from uracil
Step 1 of 1: Uracil phosphoribosyltransferase, gene upp (SSPA0345), UniProt B5BB06, EC 2.4.2.9
  UMP + diphosphate = 5-phospho-alpha-D-ribose 1-diphosphate + uracil [RHEA:13017]
  Cofactors: Mg(2+)
  Regulation: Allosterically activated by GTP.
  Evidence for the pathway: by sequence model

Sub-pathway: UMP from uridine
Step 1 of 1: Uridine kinase, gene udk (SSPA0701), UniProt B5BF73, EC 2.7.1.48
  uridine + ATP = UMP + ADP + H(+) [RHEA:16825]
  cytidine + ATP = CMP + ADP + H(+) [RHEA:24674]
  Location: Cytoplasm
  Evidence for the pathway: by sequence model
